# alpha,alpha-trehalose phosphorylase (configuration-retaining)
EC 2.4.1.231
Class: Transferases > Glycosyltransferases > Hexosyltransferases
Systematic name: alpha,alpha-trehalose:phosphate alpha-D-glucosyltransferase
Also called: trehalose phosphorylase[ambiguous]

Reaction:
  alpha,alpha-trehalose + phosphate = alpha-D-glucose + alpha-D-glucose 1-phosphate

Reactions in KEGG:
  alpha,alpha-Trehalose + Orthophosphate <=> alpha-D-Glucose + D-Glucose 1-phosphate (R07265)

Substrates:
  alpha,alpha-trehalose; phosphate

Products:
  alpha-D-glucose; alpha-D-glucose 1-phosphate

Comment:
  Unlike EC 2.4.1.64, alpha,alpha-trehalose phosphorylase, this enzyme retains its anomeric configuration. Vanadate is a strong competitive inhibitor of this reversible reaction.

Orthologs:
  alpha,alpha-trehalose phosphorylase (configuration-retaining) (TP, K22248)

History:
  EC 2.4.1.231 created 2003

References:
  Eis C and Nidetzky B. Substrate-binding recognition and specificity of trehalose phosphorylase from Schizophyllum commune examined in steady-state kinetic studies with deoxy and deoxyfluoro substrate analogues and inhibitors. Biochem J 363:335-40 (2002) PMID:11931662
  Eis C et al. Fungal trehalose phosphorylase: kinetic mechanism, pH-dependence of the reaction and some structural properties of the enzyme from Schizophyllum commune. Biochem J 356:757-67 (2001) PMID:11389683
  Nidetzky B and Eis C. Alpha-retaining glucosyl transfer catalysed by trehalose phosphorylase from Schizophyllum commune: mechanistic evidence obtained from steady-state kinetic studies with substrate analogues and inhibitors. Biochem J 360:727-36 (2001) PMID:11736665
